racecadotril
Rattus norvegicus, Comparative Toxicogenomics Database, MeSH C049331

Racecadotril results in increased expression of protein alternative form:
- Agt, Kng1 (PMID 9808682)

Racecadotril affects the metabolism of protein alternative form:
- Kng1 (PMID 9808682)

Racecadotril results in decreased activity of protein:
- Mme (PMID 1624154)

Interactions in context:
- [Perindopril co-treated with racecadotril] results in increased expression of AGT protein alternative form (PMID 9808682)
- Perindopril promotes the reaction [racecadotril affects the metabolism of KNG1 protein alternative form] (PMID 9808682)

Effects on cell and tissue processes:
- Perindopril promotes the reaction [racecadotril results in increased renal sodium excretion], in Urine (PMID 9808682)
- racecadotril results in increased renal sodium excretion, in Urine (PMID 9808682)
